7-methylguanosine-5'-monophosphate
Oryctolagus cuniculus, Comparative Toxicogenomics Database, MeSH C011925

Effects on cell and tissue processes:
- 7-methylguanosine-5'-monophosphate results in decreased positive regulation of cap-dependent translational initiation, in Reticulocytes, Cell-Free System (PMID 27592390)
